# Tabtoxin
KEGG compound C20917
Also called: beta-Tabtoxin

## Properties
  Formula: C11H19N3O6
  Exact mass: 289.1274
  Mol weight: 289.29

## Reactions
  C20916 <=> Tabtoxin (R10890)
  Tabtoxin + H2O <=> Tabtoxinine-beta-lactam + L-Threonine (R10891, EC 3.4.-.-)
  ATP + Tabtoxinine-beta-lactam + L-Threonine <=> ADP + Orthophosphate + Tabtoxin (R10892, EC 6.3.2.-)
  Tabtoxin <=> Isotabtoxin (R10895)

## Pathways
  Monobactam biosynthesis (map00261)
  Biosynthesis of secondary metabolites (map01110)

## Cross-references
  PubChem: 254741380
